Reaction: PMF (MNXM01) [side 1] + 6 acetylthiohexanoic acid (MNXM1091995) [side 1] + ATP (MNXM3) [side 2] + CoA (MNXM727276) [side 2] = PMF (MNXM01) [side 2] + 6 Acetylthiohexanoyl CoA (MNXM1091996) [side 2] + diphosphate (MNXM11) [side 2] + AMP (MNXM728294) [side 2]
Not balanced or not checked. Transport between compartments.
Compounds:
- PMF (MNXM01; mnx:PMF), H, charge 1, SMILES [H+]
- 6 acetylthiohexanoic acid (MNXM1091995; biggM:6atha)
- ATP (MNXM3; chebi:30616), C10H12N5O13P3, charge -4, SMILES NC1=NC=NC2=C1N=CN2[C@@H]1O[C@H](COP(=O)([O-])OP(=O)([O-])OP(=O)([O-])[O-])[C@@H](O)[C@H]1O
- CoA (MNXM727276; chebi:57287), C21H32N7O16P3S, charge -4, SMILES CC(C)(COP(=O)([O-])OP(=O)([O-])OC[C@H]1O[C@@H](N2C=NC3=C2N=CN=C3N)[C@H](O)[C@@H]1OP(=O)([O-])[O-])[C@@H](O)C(=O)NCCC(=O)NCCS
- 6 Acetylthiohexanoyl CoA (MNXM1091996; biggM:6athcoa)
- diphosphate (MNXM11; chebi:33019), HO7P2, charge -3, SMILES [H]OP(=O)([O-])OP(=O)([O-])[O-]
- AMP (MNXM728294; chebi:456215), C10H12N5O7P, charge -2, SMILES NC1=NC=NC2=C1N=CN2[C@@H]1O[C@H](COP(=O)([O-])[O-])[C@@H](O)[C@H]1O

The same reaction in each source database:
- BiGG: AMP C10H12N5O7P [cytosol] + H+ [cytosol] + Diphosphate [cytosol] + 6 Acetylthiohexanoyl CoA [cytosol] = ATP C10H12N5O13P3 [cytosol] + Coenzyme A [cytosol] + H+ [periplasm] + 6 acetylthiohexanoic acid [periplasm]

Names: Fatty acid CoA ligase 6 acetylthiohexanoate transport via vectoral Co A coupling

Source identifiers: BiGG FACOALT60t2pp
MetaNetX MNXR157266
